# TC 1.F: Vesicle Fusion Pores

The fusion of two membranes into one is an event shared by intracellular trafficking, fertilization, tissue formation, and viral infection (Earp et al., 2005; Jahn et al., 2003; Mohler et al., 2002). On a structural level, fusion results in the unification of the lipid and protein components of the two membranes and the intermixing of the volumes initially bound by them. During membrane fusion, the proximal leaflets of the two membranes merge first, whereas the distal membrane leaflets remain separate until the opening of a fusion pore (Chernomordik and Kozlov, 2005). This intermediate stage, called hemifusion, is a critical event shared by exocytosis, protein trafficking, and viral entry. Kozlov et al. (2010) have promoted the idea that both fusion and fission of membranes results from protein-driven stress. Pore dynamics determine the efficiency of vesicular cargo release and vesicle retrieval which are generated by competition between pore expansion and constriction. Pharmacology and mutation experiments suggest that expansion and constriction are mediated by F-actin-dependent membrane tension and calcium/dynamin, respectively (Shin et al. 2018).

Many substances (neurotransmitters, proteins, complex carbohydrates, small molecules such as ATP) in eukaryotes are sequestered in vesicles which then fuse with the plasma membrane releasing to the extracellular medium the intra-vesicular contents. The vesicles can then either reform or remain associated with the plasma membrane. In the latter case, the lipids flow from the vesicle into the plasma membrane. Two modes of fusion—full collapse fusion (FCF) and kiss-and-run (K&R)—reported in central nervous system (CNS) neurons—have been reported. Park et al. (2012) reported three-dimensional, real-time tracking of quantum dot-loaded single synaptic vesicles. Determination of the time, position, and mode of fusion revealed that vesicles starting close to their ultimate fusion sites tended to fuse earlier than those positioned farther away. The mode of fusion depended on the prior motion of vesicles, with long-dwelling vesicles preferring kiss-and-run rather than full-collapse fusion. Kiss-and-run fusion events were concentrated near the center of the synapse, whereas full-collapse fusion events were broadly spread.

Recently, fusion has been shown to initiate by formation of a pore complex of various pore sizes.

1.F.1  The Synaptosomal Vesicle Fusion Pore (SVF-Pore) Family
1.F.2  The Octameric Exocyst (Exocyst) Family
1.F.3  The EH Domain-containing Protein 1 (ETMP1) Family
1.F.4  The Extracellular Vesicle Cargo Delivery (EVCD) Family